FAD:protein FMN transferase (apbE, b2214, UniProt P0AB85)

Organism: Escherichia coli K-12 MG1655
EC: 2.7.1.180
General function: protein flavinylation
Specific function: Flavin transferase that catalyzes the transfer of the FMN moiety of FAD and its covalent binding to the hydroxyl group of a threonine residue in a target flavoprotein such as NqrB and NqrC, two subunits of the NQR complex.

Reactions:
FAD + [Protein]-L-threonine <=> [Protein]-FMN-L-Threonine + Adenosine monophosphate

Gene Ontology:
Function: metal ion binding; plasma membrane; protein flavinylation; transferase activity